pkd2l1 (ZFIN:ZDB-GENE-030616-558)
Organism: Danio rerio
Type: Gene Ontology causal activity model

Annotated activities:
- pkd2l1 acts causally upstream of or within response to mechanical stimulus [mutant phenotype: PMID 26946992]
- pkd2l1 acts causally upstream of or within mechanosensory behavior [mutant phenotype: PMID 26946992]